Caption: Mannose metabolic pathway. Mannose-6-phosphate (Man-6-P) is mainly generated from fructose-6-phosphate (Fru-6-P) by the action of mannosephosphate isomerase (MPI), or alternatively from mannose by the action of hexokinase (HK). Thus, decreased Man-6-P production due to the MPI deficiency can be restored by the mannose supplementation therapy. Phosphomannomutase (PMM2) converts Man-6-P to Man-1 -P, but since MPI can also catabolizes Man-6-P, supplementary mannose treatment does not improve PMM2-CDG symptoms. Inhibition of MPI activity might provide more Man-6-P and thus overcome low residual activity of PMM2.
Paper: Insights into complexity of congenital disorders of glycosylation. Sandra Supraha Goreta, et al. Biochem Med (Zagreb). 2012 Jun;22(2):156-170. PMC4062342, F4
Pathway figure: Mannose metabolic pathway
